L-valine biosynthesis in Rhodococcus jostii (strain RHA1)

Class: Amino-acid biosynthesis

Sub-pathway: L-valine from pyruvate
Step 2 of 4: Ketol-acid reductoisomerase (NADP(+)), gene ilvC (RHA1_ro06488), UniProt Q0S2H3, EC 1.1.1.86
  (2R)-2,3-dihydroxy-3-methylbutanoate + NADP(+) = (2S)-2-acetolactate + NADPH + H(+) [RHEA:22068]
  (2R,3R)-2,3-dihydroxy-3-methylpentanoate + NADP(+) = (S)-2-ethyl-2-hydroxy-3-oxobutanoate + NADPH + H(+) [RHEA:13493]
  Cofactors: Mg(2+)
  Function: Involved in the biosynthesis of branched-chain amino acids (BCAA). Catalyzes an alkyl-migration followed by a ketol-acid reduction of (S)-2-acetolactate (S2AL) to yield (R)-2,3-dihydroxy-isovalerate. In the isomerase reaction, S2AL is rearranged via a Mg-dependent methyl migration to produce 3-hydroxy-3-methyl-2-ketobutyrate (HMKB). In the reductase reaction, this 2-ketoacid undergoes a metal-dependent reduction by NADPH to yield (R)-2,3-dihydroxy-isovalerate.
  Evidence for the pathway: by sequence model
